Automatic matches of the figure's words to Homo sapiens gene names (unchecked): CDK5, GSK3B, APP

Caption: Beta-amyloid and tau protein in the pathogenesis of Alzheimer’s disease. (А) Diagram of the amyloid precursor protein (APP) processing pathway. AICD—APP intracellular fragment; P3—carboxyterminal fragment P3; sAPP-α and sAPPβ—soluble APP-fragments; C83—carboxyterminal fragment 83; C99—carboxyterminal fragment 99; Aβ—amyloid beta peptides (Aβ40/Aβ42). (B) Aβ fragments oligomerize and fibrillize to form amyloid plaques leading to AD pathology. (C) Hyperphosphorylation of tau protein causes microtubule depolarization; aggregates of tau oligomers assemble to form neurofibrillary tangles leading to loss of dendritic spines and deterioration of synaptic plasticity. Created with BioRender.com.
Paper: Marine Natural Products from the Russian Pacific as Sources of Drugs for Neurodegenerative Diseases. Yuri S. Khotimchenko, et al. Mar Drugs. 2022 Nov;20(11):708. PMC9697637, F2
Pathway figure: Marine Natural Products from the Russian Pacific as Sources of Drugs for Neurodegenerative Diseases
